Reaction: Rtotalcoa c (MNXM4801) = CoA (MNXM727276) + R total 3 position (MNXM739623)
Not balanced or not checked.
Compounds:
- Rtotalcoa c (MNXM4801; biggM:Rtotalcoa), C22H31N7O17P3S*, charge -4, SMILES [*]C(=O)SCCNC(=O)CCNC(=O)[C@H](O)C(C)(C)COP(=O)([O-])OP(=O)([O-])OC[C@H]1O[C@@H](N2C=NC3=C2N=CN=C3N)[C@H](O)[C@@H]1OP(=O)([O-])[O-]
- CoA (MNXM727276; chebi:57287), C21H32N7O16P3S, charge -4, SMILES CC(C)(COP(=O)([O-])OP(=O)([O-])OC[C@H]1O[C@@H](N2C=NC3=C2N=CN=C3N)[C@H](O)[C@@H]1OP(=O)([O-])[O-])[C@@H](O)C(=O)NCCC(=O)NCCS
- R total 3 position (MNXM739623; biggM:Rtotal3)

The same reaction in each source database:
- BiGG: Rtotal3coa c = Coenzyme A + R total 3 position

Names: R group coenzyme a ligase

Source identifiers: BiGG ARTCOAL3
MetaNetX MNXR151643
